Automatic matches of the figure's words to Homo sapiens gene names (unchecked): TF, TFPI, APC

Caption: Overview of the coagulation pathways. The hemostatic components investigated in the study are highlighted. TF, tissue factor; FVa, activated factor V; FVIIa, activated factor VII; FVIIIa, activated factor VIII; FIXa, activated factor IX; FXa, activated factor X; FXIa, activated factor XI; FXIIa, activated factor XII; aPC, activated protein C; and TFPI, tissue factor pathway inhibitor
Paper: Plasma tissue factor as a promising marker in multiple sclerosis: Evidence from a two-sample Mendelian randomization study. Rui Pan, et al. Transl Neurosci. 2025 Jan 01;16(1). PMC12413626, F2
Pathway figure: Coagulation pathways
